sec61a1 (ZFIN:ZDB-GENE-020418-2)
Organism: Danio rerio
Type: Gene Ontology causal activity model

Annotated activities:
- sec61a1a acts causally upstream of or within habenula development [mutant phenotype: PMID 21945073]